Organism: Bos taurus
Type: enzyme
EC: 7.2.1.3
General function: Involved in iron ion binding
Specific function: Ferric-chelate reductase that reduces Fe(3+) to Fe(2+) before its transport from the endosome to the cytoplasm. Probably uses ascorbate as electron donor (By similarity).

Associated metabolites
Iron; Heme

Protein: Cytochrome b ascorbate-dependent protein 3 (gene CYBASC3, UniProt A5D9A7, BMDBP00028)